One subsystem of OptFlux repository model iLB1027, a genome-scale metabolic model of an organism that the file does not name: 2 reactions.
The model file names no subsystems; reactions are grouped by the subsystem or pathway that their identifiers have in BiGG, VMH, KEGG or MetaCyc, so a group may be only a fragment of its pathway.

1. FAD transport from the chloroplast to the cytosol
   FAD, oxidized [chloroplast] => FAD, oxidized [cytoplasm]

2. FAD transport from the cytosol to mitochondria
   FAD, oxidized [cytoplasm] => FAD, oxidized [mitochondrion]

Subsystem: Transport, Inner Membrane